RHEA:72295: malate(out) + 3 Na(+)(out) = malate(in) + 3 Na(+)(in)

Participants:
- malate [malate(2−)] (outside): CHEBI:15595; formula C4H4O5, charge -2; SMILES O=C([O-])CC(O)C(=O)[O-]
- 3 x Na(+) [sodium(1+)] (outside): CHEBI:29101; formula Na, charge 1; SMILES [Na+]
- malate [malate(2−)] (inside): CHEBI:15595; formula C4H4O5, charge -2; SMILES O=C([O-])CC(O)C(=O)[O-]
- 3 x Na(+) [sodium(1+)] (inside): CHEBI:29101; formula Na, charge 1; SMILES [Na+]
Reaction SMILES (left to right): O=C([O-])CC(O)C(=O)[O-].[Na+].[Na+].[Na+]>>O=C([O-])CC(O)C(=O)[O-].[Na+].[Na+].[Na+]
Status: approved, transport across a membrane, chemically balanced.
Gene Ontology function: GO:0043882 malate:sodium symporter activity

Enzymes curated in Swiss-Prot (3 proteins, 3 organisms):
- Homo sapiens (Human): SLC13A3, Na(+)/dicarboxylate cotransporter 3 (Q8WWT9; experimental; PMID:15561973)
- Mus musculus (Mouse): Slc13a3, Na(+)/dicarboxylate cotransporter 3 (Q91Y63; experimental; PMID:11287335)
- Rattus norvegicus (Rat): Slc13a3, Na(+)/dicarboxylate cotransporter 3 (Q9Z0Z5; by similarity)

Literature: PMID:11287335
